Relations of Homo sapiens FHDC1 in Comparative Toxicogenomics Database, through Pathway Commons
Pathway Commons computed the links between genes from records about chemicals. Many just mean that two genes share a chemical or a treatment in the cited papers.

FHDC1 has its expression controlled by NOG [PMID 27188386].
FHDC1 is affected by 17beta-estradiol [PMID 31614463]; 2,2',5,5'-tetrachlorobiphenyl [PMID 36804509]; 4,4'-sulfonyldiphenol [PMID 27685785]; Arsenic [PMID 25304211]; Didecyldimethylammonium [PMID 32763356]; Lactic Acid [PMID 30851411]; Resveratrol [PMID 23557933]; S-(1,2-dichlorovinyl)-L-cysteine [PMID 33725128]; aristolochic acid A [PMID 33212167]; atrazine [PMID 22378314]; benzo[a]pyrene [PMID 27901495, 32234424]; carbamazepine [PMID 25979313]; cyclosporin A [PMID 27989131]; dorsomorphin [PMID 27188386]; microcystin-LR [PMID 29518473]; ozone [PMID 35430440]; paracetamol [PMID 29067470]; potassium chromate [PMID 22714537]; urethane [PMID 28818685]; valproic acid [PMID 17963808, 25979313, 26272509, 27188386].